Down Regulation, CPT1A leads to Decrease, Fatty acid beta-oxidation
Key event relationship 520, AOP-Wiki
Upstream event: Down Regulation, CPT1A
Downstream event: Decrease, Fatty acid beta-oxidation

Part of:
- NR1I2 (Pregnane X Receptor, PXR)  activation leading to hepatic steatosis (AOP 60)